AndrogenReceptor

Organism: Homo sapiens
Source: NetPath (Pathway Commons 12)

Steps (the source gives no order; links and order are inferred where one step's product is used by another):

Step 1. Transport
Moves between compartments (not named in the source): AR
References, PMID: 19622840, 14645548, 12941811, 15305378, 17974989, 19481544, 1562540, 19794963, 10611280, 19389811, 19767773
Followed by: step 2, step 3, step 4, step 5, step 6, step 7

Step 2. Acetylation
AR => AR {n-acetyl-lysine at 631, n-acetyl-lysine at 633, n-acetyl-lysine at 634} [Nucleus]
Catalysed by: KAT2B
References, PMID: 11971970, 10779504

Step 3. Phosphorylation
AR => AR {O-phospho-L-serine at 310} [Nucleus]
Catalysed by: CCND3:CDK11B [Nucleus]
Where:
  CCND3:CDK11B = complex of CCND3, CDK11B
References, PMID: 17698582

Step 4. Ubiquitination
AR => AR {ubiquitinated lysine at 846, ubiquitinated lysine at 848} [Nucleus]
Catalysed by: RNF6
References, PMID: 19345326

Step 5. Acetylation
AR => AR {n-acetyl-lysine at 631, n-acetyl-lysine at 633, n-acetyl-lysine at 634} [Nucleus]
Catalysed by: EP300
References, PMID: 11971970, 10779504

Step 6. Acetylation
AR => AR {acetylated residue} [Nucleus]
Catalysed by: KAT5
References, PMID: 11994312

Step 7. Phosphorylation
AR => AR {phosphorylated} [Nucleus]
Catalysed by: GSK3B
References, PMID: 14985354

Step 8. Binding
Participants: AR, CAV1
References, PMID: 11278309, 14645548

Step 9. Binding
Participants: AR, HSPB1
References, PMID: 17974989

Step 10. Binding
Participants: NCOA2:NCOA1 [Nucleus], AR
Where:
  NCOA2:NCOA1 = complex of NCOA2, NCOA1
References, PMID: 18780293

Step 11. Binding
Participants: AR, SRY
References, PMID: 11585838

Step 12. Binding
Participants: AR, FOXA1
References, PMID: 12750453

Step 13. Binding
Participants: AR, PCAF (KAT2B)
References, PMID: 10779504

Step 14. Binding
Participants: AR, AES (TLE5)
References, PMID: 11416139, 20163360

Step 15. Binding
Participants: AR, SMAD3
References, PMID: 11280774, 11707452, 11248024, 12226080

Step 16. Binding
Participants: AR, PIAS1
References, PMID: 10628744, 11117529

Step 17. Binding
Participants: AR, DBC1 (BRINP1)
References, PMID: 19126541

Step 18. Binding
Participants: AR, CTNNB1:TCF4 [Nucleus]
Where:
  CTNNB1:TCF4 = complex of CTNNB1, TCF4
References, PMID: 12799378

Step 19. Binding
Participants: AR, TCF4
References, PMID: 12799378

Step 20. Binding
Participants: AR, NONO
References, PMID: 12810069

Step 21. Binding
Participants: AR, SVIL
References, PMID: 11792840

Step 22. Binding
Participants: AR, GSN
References, PMID: 12941811

Step 23. Binding
Participants: TMF1, AR
References, PMID: 10428808

Step 24. Binding
Participants: AR, RANBP9
References, PMID: 12361945

Step 25. Binding
Participants: FHL2, AR
References, PMID: 10654935, 12466281

Step 26. Binding
Participants: CDC25B, AR
References, PMID: 12569365, 15193457, 11689696

Step 27. Binding
Participants: HDAC1:MDM2 [Nucleus], AR
Where:
  HDAC1:MDM2 = complex of HDAC1, MDM2
References, PMID: 15640443

Step 28. Binding
Participants: ATF2, AR
References, PMID: 11518798

Step 29. Binding
Participants: AR, BAG1:HSPA4 [Nucleus]
Where:
  BAG1:HSPA4 = complex of BAG1, HSPA4
References, PMID: 14517289

Step 30. Binding
Participants: TZF, AR
References, PMID: 16446156, 15882980

Step 31. Binding
Participants: AR, SNURF
References, PMID: 10617653, 10934038

Step 32. Binding
Participants: AR, CREBBP:CREB1 [Nucleus]
Where:
  CREBBP:CREB1 = complex of CREBBP, CREB1
References, PMID: 15691881

Step 33. Binding
Participants: AR, NR2C1
References, PMID: 12949936

Step 34. Binding
Participants: AR, PRDX1
References, PMID: 19737972, 17909037

Step 35. Binding
Participants: RB1, NCOA6
References, PMID: 14645241

Step 36. Binding
Participants: AR, HDAC7
References, PMID: 16860317

Step 37. Binding
Participants: UBE3A, AR
References, PMID: 16254014

Step 38. Binding
Participants: KDM4C, AR
References, PMID: 17277772

Step 39. Binding
Participants: AR, KDM3A
References, PMID: 16603237

Step 40. Binding
Participants: KDM1A, AR
References, PMID: 17277772, 16079795

Step 41. Binding
Participants: SIRT1, AR
References, PMID: 16923962

Step 42. Binding
Participants: SMARCC1:NCOA1 [Nucleus], AR
Where:
  SMARCC1:NCOA1 = complex of SMARCC1, NCOA1
References, PMID: 15923603

Step 43. Binding
Participants: SMARCE1, AR
References, PMID: 16051670, 15743818

Step 44. Binding
Participants: AR, CREBBP
References, PMID: 12810069, 15691881, 9822653, 9482849

Step 45. Binding
Participants: RBAK, AR
References, PMID: 14664718

Step 46. Binding
Participants: AR, DAPK3
References, PMID: 18084323

Step 47. Binding
Participants: AR, MAGEA11
References, PMID: 18212060, 19828458, 19372581, 15684378

Step 48. Binding
Participants: EP300, TRIM68
References, PMID: 18451177

Step 49. Binding
Participants: TRIM68, KAT5
References, PMID: 18451177

Step 50. Binding
Participants: AR, TRIM68
References, PMID: 18451177

Step 51. Binding
Participants: STUB1, AR
References, PMID: 16725394, 15107424, 12559985

Step 52. Binding
Participants: SRC:PIK3R1 [cytoplasm], AR
Where:
  SRC:PIK3R1 = complex of SRC, PIK3R1
References, PMID: 12933816

Step 53. Binding
Participants: PTEN, AR
References, PMID: 15205473, 12914534

Step 54. Binding
Participants: PIK3R1:PIK3R2 [cytoplasm], PTK2
Where:
  PIK3R1:PIK3R2 = complex of PIK3R1, PIK3R2
References, PMID: 12554777

Step 55. Binding
Participants: AR, PARK7
References, PMID: 17510388

Step 56. Binding
Participants: AR, PRMT2
References, PMID: 17587566

Step 57. Binding
Participants: AR, GAPDH
References, PMID: 8872471

Step 58. Binding
Participants: GTF2H3:GTF2H1:GTF2H2:MNAT1:ERCC2:ERCC3 [Nucleus], AR
Where:
  GTF2H3:GTF2H1:GTF2H2:MNAT1:ERCC2:ERCC3 = complex of GTF2H3, GTF2H1, GTF2H2, MNAT1, ERCC2, ERCC3, GTF2H4, CCNH, CDK7
References, PMID: 10734072

Step 59. Binding
Participants: AR, CDK7:CCNH:MNAT1 [Nucleus]
Where:
  CDK7:CCNH:MNAT1 = complex of CDK7, CCNH, MNAT1
References, PMID: 10734072

Step 60. Binding
Participants: AR, ERCC2:GTF2H2:GTF2H4:GTF2H1:GTF2H3:ERCC3 [Nucleus]
Where:
  ERCC2:GTF2H2:GTF2H4:GTF2H1:GTF2H3:ERCC3 = complex of ERCC2, GTF2H2, GTF2H4, GTF2H1, GTF2H3, ERCC3
References, PMID: 10734072

Step 61. Binding
Participants: AR, NR0B2
References, PMID: 11735420

Step 62. Binding
Participants: AR, DAXX
References, PMID: 15572661, 15350595

Step 63. Binding
Participants: CEBPA, AR
References, PMID: 16455820

Step 64. Binding
Participants: SRC, AR
References, PMID: 12933816

Step 65. Binding
Participants: PIK3R1, AR
References, PMID: 14668339, 12933816

Step 66. Binding
Participants: APPL (APPL1):AKT1 [cytoplasm], AR
Where:
  APPL (APPL1):AKT1 = complex of APPL (APPL1), AKT1
References, PMID: 12621049

Step 67. Binding
Participants: AR, PXN
References, PMID: 12941817

Step 68. Binding
Participants: CDC25A, AR
References, PMID: 19013180

Step 69. Binding
Participants: AR, ESR1
References, PMID: 11000528

Step 70. Binding
Participants: WHSC1 (NSD2), AR
References, PMID: 19481544

Step 71. Binding
Participants: PARK7, EFCAB6
References, PMID: 12612053

Step 72. Binding
Participants: AR, XRCC5
References, PMID: 15640154

Step 73. Binding
Participants: AR, HSP90AA1:HSPA5:HSPA8:HSP90B1:PARP1:XRCC6 [Nucleus]
Where:
  HSP90AA1:HSPA5:HSPA8:HSP90B1:PARP1:XRCC6 = complex of HSP90AA1, HSPA5, HSPA8, HSP90B1, PARP1, XRCC6, HSPA1A, TOP1
References, PMID: 15640154

Step 74. Binding
Participants: ARNT, AR
References, PMID: 19815066

Step 75. Binding
Participants: AR, AHR
References, PMID: 19815066

Step 76. Binding
Participants: GNB2L1 (RACK1), AR
References, PMID: 12958311, 17108144

Step 77. Binding
Participants: NCOA2, MAGEA11
References, PMID: 19828458

Step 78. Binding
Participants: RAC3, AR
References, PMID: 11747336

Step 79. Binding
Participants: AR, PPP1CA
References, PMID: 19622840

Step 80. Binding
Participants: AR, PIAS2
References, PMID: 11477070, 9920921, 11117529

Step 81. Binding
Participants: CCND3:CDK11B [Nucleus], AR
References, PMID: 17698582

Step 82. Binding
Participants: CCND3, AR
References, PMID: 17698582

Step 83. Binding
Participants: AR, CDK11B
References, PMID: 17698582

Step 84. Binding
Participants: AR, IL6ST
References, PMID: 15129430

Step 85. Binding
Participants: AR, PA2G4
References, PMID: 12165860

Step 86. Binding
Participants: PAK6, AR
References, PMID: 14573606, 11773441, 11278661

Step 87. Binding
Participants: AR, RNF14
References, PMID: 11779876, 11673464, 12612084, 10085091

Step 88. Binding
Participants: AR, RUNX2
References, PMID: 10521447, 19389811

Step 89. Binding
Participants: AR, RUNX1
References, PMID: 10521447

Step 90. Binding
Participants: AR, NR3C1
References, PMID: 9162033

Step 91. Transport
Moves between compartments (not named in the source): WHSC1 (NSD2)
References, PMID: 19481544

Step 92. Binding
Participants: AR, UXT
References, PMID: 11854421

Step 93. Binding
Participants: AR, SLC25A4
References, PMID: 16414017, 12039962

Step 94. Binding
Participants: AR, SPDEF
References, PMID: 10625666

Step 95. Binding
Participants: TH1L (NELFCD), AR
References, PMID: 20069563

Step 96. Binding
Participants: AR, CCNH:GTF2H1 [Nucleus]
Where:
  CCNH:GTF2H1 = complex of CCNH, GTF2H1
References, PMID: 10734072

Step 97. Binding
Participants: AR, DBT
References, PMID: 17092759, 17376404

Step 98. Binding
Participants: GSK3B, AR
References, PMID: 14985354, 15178691

Step 99. Binding
Participants: RANBP9, AR
References, PMID: 12361945

Step 100. Binding
Participants: CDC37, AR
References, PMID: 11085988

Step 101. Binding
Participants: AR, SF1
References, PMID: 11518799

Step 102. Binding
Participants: CCNE1, AR
References, PMID: 10953010

Step 103. Binding
Participants: AR, DDX5
References, PMID: 18829551

Step 104. Binding
Participants: HBXIP (LAMTOR5), AR
References, PMID: 17259306, 17335866

Step 105. Binding
Participants: FKBP4, AR
References, PMID: 17142810, 15831525

Step 106. Binding
Participants: AR, RAN
References, PMID: 10400640, 18565325

Step 107. Binding
Participants: PATZ1, AR
References, PMID: 11719514

Step 108. Binding
Participants: HDAC1, TGIF (TGIF1):SIN3A [Nucleus]
Where:
  TGIF (TGIF1):SIN3A = complex of TGIF (TGIF1), SIN3A
References, PMID: 11682623

Step 109. Binding
Participants: AR, MDM2
References, PMID: 15640443, 17974989, 12145204

Step 110. Binding
Participants: AR, NCOR1
References, PMID: 12089345

Step 111. Binding
Participants: AR, PLAGL1
References, PMID: 10669760

Step 112. Binding
Participants: PATZ1, RNF4
References, PMID: 11719514

Step 113. Binding
Participants: AR, NCOR2
References, PMID: 11923464, 15598662, 19223455

Step 114. Binding
Participants: AR, PRMT1
References, PMID: 11050077

Step 115. Transport
Moves between compartments (not named in the source): HSPB1
References, PMID: 17974989

Step 116. Transport
Moves between compartments (not named in the source): GSN
References, PMID: 12941811

Step 117. Binding
Participants: AR, PSMC3IP
References, PMID: 19325002

Step 118. Binding
Participants: PATZ1, AR:RNF4 [Nucleus]
Where:
  AR:RNF4 = complex of AR, RNF4
References, PMID: 11719514

Step 119. Binding
Participants: AR, UBE2I
References, PMID: 11792709, 12799378, 10383460, 14593076, 15256534

Step 120. Binding
Participants: AR, RNF4
References, PMID: 11719514, 9710597, 10617653

Step 121. Transport
Moves between compartments (not named in the source): RCHY1
References, PMID: 12200228

Step 122. Transport
Moves between compartments (not named in the source): FLNA
References, PMID: 12682292

Step 123. Transport
Moves between compartments (not named in the source): PNRC1
References, PMID: 10894149

Step 124. Binding
Participants: AR, NSD1
References, PMID: 11509567

Step 125. Binding
Participants: SP1, AR
References, PMID: 10809237, 16728402

Step 126. Binding
Participants: CTNNB1, AR
References, PMID: 16428447, 10987273, 14593076, 16141201, 15256534

Step 127. Binding
Participants: AR, HIPK3
References, PMID: 9725910

Step 128. Binding
Participants: LPXN, AR
References, PMID: 18451096

Step 129. Binding
Participants: AR, NCOA1
References, PMID: 11096094, 10567563, 12163482, 10601285

Step 130. Binding
Participants: AR, FOXO1
References, PMID: 17202144

Step 131. Binding
Participants: AR, RAD54L2
References, PMID: 12058073

Step 132. Binding
Participants: AR, NRIP1
References, PMID: 9368054

Step 133. Binding
Participants: AR, RB1
References, PMID: 9675141, 9813067

Step 134. Binding
Participants: GTF2F1, AR
References, PMID: 9238003

Step 135. Binding
Participants: GTF2F2, AR
References, PMID: 9238003

Step 136. Binding
Participants: AR, XRCC6
References, PMID: 15640154

Step 137. Binding
Participants: POU2F1, AR
References, PMID: 11096094

Step 138. Binding
Participants: AR, PARK7:EFCAB6 [Nucleus]
Where:
  PARK7:EFCAB6 = complex of PARK7, EFCAB6
References, PMID: 12612053

Step 139. Binding
Participants: AR, HDAC1:SIN3A:EFCAB6 [Nucleus]
Where:
  HDAC1:SIN3A:EFCAB6 = complex of HDAC1, SIN3A, EFCAB6
References, PMID: 12612053

Step 140. Binding
Participants: AR, EFCAB6
References, PMID: 12612053

Step 141. Binding
Participants: AR, ZMIZ1
References, PMID: 16862223, 14609956

Step 142. Binding
Participants: AR, ZMIZ2
References, PMID: 16051670

Step 143. Binding
Participants: PNRC1, AR
References, PMID: 10894149

Step 144. Binding
Participants: AR, CDK9
References, PMID: 11266437

Step 145. Binding
Participants: STAT3, PIAS3
References, PMID: 12804609

Step 146. Binding
Participants: AR, PIAS3
References, PMID: 12804609, 11071847

Step 147. Binding
Participants: STAT3, AR
References, PMID: 12804609, 11322786, 11071847

Step 148. Binding
Participants: AR, PIAS4
References, PMID: 11439351

Step 149. Binding
Participants: AR, PELP1:SRC [cytoplasm]
Where:
  PELP1:SRC = complex of PELP1, SRC
References, PMID: 15466214

Step 150. Binding
Participants: PELP1:FHL2 [Nucleus], AR
Where:
  PELP1:FHL2 = complex of PELP1, FHL2
References, PMID: 17192406

Step 151. Binding
Participants: DDC, AR
References, PMID: 12864730

Step 152. Binding
Participants: WHSC1 (NSD2), AR
References, PMID: 19481544

Step 153. Binding
Participants: COX5B, AR
References, PMID: 11719263

Step 154. Binding
Participants: AR, MYST2 (KAT7)
References, PMID: 10930412

Step 155. Transport
Moves between compartments (not named in the source): VIP
References, PMID: 17430995

Step 156. Binding
Participants: ETV5, AR
References, PMID: 8798622

Step 157. Binding
Participants: FLNA, AR
References, PMID: 11043577, 12682292

Step 158. Transport
Moves between compartments (not named in the source): PPP1CA
References, PMID: 19622840

Step 159. Binding
Participants: AR, RCHY1
References, PMID: 12200228

Step 160. Binding
Participants: NCOA4, AR
References, PMID: 8643607, 11779876, 11404460, 12612084, 10318905

Step 161. Binding
Participants: AR, TGFB1I1
References, PMID: 10075738, 11856738, 11779876

Step 162. Binding
Participants: AR
References, PMID: 10816582, 18565325, 10601285

Step 163. Binding
Participants: AR, CALR
References, PMID: 19150386, 8107809

Step 164. Binding
Participants: AR, JUN
References, PMID: 9591784, 9211894, 11518798

Step 165. Binding
Participants: CDK7, AR
References, PMID: 10734072

Step 166. Binding
Participants: AR, CCNH
References, PMID: 10734072

Step 167. Binding
Participants: RAC3, AR
References, PMID: 11747336

Step 168. Binding
Participants: NCOA3, AR
References, PMID: 11747336, 14966121, 10965917

Step 169. Binding
Participants: AR, CCND1
References, PMID: 10344732, 15539430

Step 170. Binding
Participants: AR, NR2C2
References, PMID: 10611280

Step 171. Binding
Participants: AR, NCOA2
References, PMID: 14966121, 10601285, 15684378, 12810069, 12612084, 16141201, 14593076

Step 172. Binding
Participants: AR, BRCA1
References, PMID: 11016951, 11085509

Step 173. Binding
Participants: AR, PPP1CA
References, PMID: 19622840

Step 174. Binding
Participants: AR, ESR1:SRC [cytoplasm]
Where:
  ESR1:SRC = complex of ESR1, SRC
References, PMID: 11032808

Step 175. Binding
Participants: BAG1, AR
References, PMID: 11278763, 14517289, 9565586

Step 176. Binding
Participants: AR, EGFR
References, PMID: 18358509, 15288768, 15305378

Step 177. Phosphorylation
AR => AR {O-phospho-L-serine at 16, O-phospho-L-serine at 96, O-phospho-L-serine at 83}
Catalysed by: CDK9
References, PMID: 20980437

Step 178. Phosphorylation
HSPB1 => HSPB1 {O-phospho-L-serine at 82, O-phospho-L-serine at 78} [cytoplasm]

Step 179. Phosphorylation
AR => AR {phosphorylated} [cytoplasm]
Catalysed by: PAK6
References, PMID: 14573606

Step 180. Phosphorylation
PPP1R14A => PPP1R14A {O-phospho-L-threonine at 38}

Step 181. Phosphorylation
PIK3R1 => PIK3R1 {phosphorylated} [cytoplasm]

Step 182. Phosphorylation
AR => AR {phosphorylated} [cytoplasm]
Catalysed by: AKT1
References, PMID: 14645548

Step 183. Proteolytic cleavage
AR => AR [cytoplasm]
Catalysed by: CASP7
References, PMID: 9535906

Step 184. Phosphorylation
AKT1 => AKT1 {O-phospho-L-threonine at 308} [cytoplasm]

Step 185. Proteolytic cleavage
AR => AR [cytoplasm]
Catalysed by: CASP3
References, PMID: 9535906

Step 186. Phosphorylation
CREB1 => CREB1 {O-phospho-L-serine at 183} [Nucleus]

Step 187. Phosphorylation
AR => AR {O-phospho-L-serine at 16, O-phospho-L-serine at 96, O-phospho-L-serine at 83}
Catalysed by: CDK1
References, PMID: 20980437

Step 188. Phosphorylation
AR => AR {O-phospho-L-serine at 16}
Catalysed by: CDK5
References, PMID: 20980437

Step 189. Sumoylation
AR => AR {K at 520, K at 386} [cytoplasm]
Catalysed by: UBE2I
References, PMID: 11121022, 12177000

Step 190. Sumoylation
HDAC1 => HDAC1 {other modification} [Nucleus]
Catalysed by: SENP1
References, PMID: 15199155

Step 191. Proteolytic cleavage
AR => AR [cytoplasm]
Catalysed by: CASP1
References, PMID: 9535906

Step 192. Ubiquitination
AR => AR {ubiquitinated lysine} [cytoplasm]
Catalysed by: MDM2
References, PMID: 15640443, 12145204

Step 193. Phosphorylation
PTK2 => PTK2 {phosphorylated} [cytoplasm]

Step 194. Proteolytic cleavage
AR => AR [cytoplasm]
Catalysed by: CASP8
References, PMID: 9535906

Members (166): AHR, AKT1, APPL1, AR, ARNT, ATF2, BAG1, BRCA1, BRINP1, CALR, CASP1, CASP3, CASP7, CASP8, CAV1, CCND1, CCND3, CCNE1, CCNH, CDC25A, CDC25B, CDC37, CDK1, CDK11B, CDK5, CDK7, CDK9, CEBPA, COX5B, CREB1, CREBBP, CTNNB1, DAPK3, DAXX, DBT, DDC, DDX5, EFCAB6, EGFR, EP300, ERCC2, ERCC3, ESR1, ETV5, FHL2, FKBP4, FLNA, FOXA1, FOXO1, GAPDH, GSK3B, GSN, GTF2F1, GTF2F2, GTF2H1, GTF2H2, GTF2H3, GTF2H4, HDAC1, HDAC7, HIPK3, HSP90AA1, HSP90B1, HSPA1A, HSPA4, HSPA5, HSPA8, HSPB1, IL6ST, JUN, KAT2B, KAT5, KAT7, KDM1A, KDM3A, KDM4C, LAMTOR5, LPXN, MAGEA11, MDM2, MNAT1, NCOA1, NCOA2, NCOA3, NCOA4, NCOA6, NCOR1, NCOR2, NELFCD, NONO, NR0B2, NR2C1, NR2C2, NR3C1, NRIP1, NSD1, NSD2, PA2G4, PAK6, PARK7, PARP1, PATZ1, PELP1, PIAS1, PIAS2, PIAS3, PIAS4, PIK3R1, PIK3R2, PLAGL1, PNRC1, POU2F1, PPP1CA, PPP1R14A, PRDX1, PRMT1, PRMT2, PSMC3IP, PTEN, PTK2, PXN, RAC3, RACK1, RAD54L2, RAN, RANBP9, RB1, RBAK, RCHY1, RNF14, RNF4, RNF6, RUNX1, RUNX2, SENP1, SF1, SIN3A, SIRT1, SLC25A4, SMAD3, SMARCC1, SMARCE1, SNURF, SP1, SPDEF, SRC, SRY, STAT3, STUB1, SVIL, TCF4, TGFB1I1, TGIF1, TLE5, TMF1, TOP1, TRIM68, TZF, UBE2I, UBE3A, UXT, VIP, XRCC5, XRCC6, ZMIZ1, ZMIZ2